EC 4.2.3.19: ent-kaurene synthase

Reaction catalysed:
- ent-copalyl diphosphate = ent-kaur-16-ene + diphosphate
Other names: ent-kaurene synthase B; ent-kaurene synthetase B
Comments:
- Part of a bifunctional enzyme involved in the biosynthesis of ent-kaurene.
- See also EC 5.5.1.13.
Class: Lyases (EC 4.-.-.-) > Carbon-oxygen lyases (EC 4.2.-.-) > Acting on phosphates (EC 4.2.3.-)
Rhea reactions: ent-copalyl diphosphate = ent-kaur-16-ene + diphosphate (RHEA:22220)
Cofactors recorded on its proteins: Mg(2+) (19), Mn(2+) (1)
Pathways recorded on its proteins:
- Plant hormone biosynthesis; gibberellin biosynthesis (14)
- Secondary metabolite biosynthesis; terpenoid biosynthesis (11)

Swiss-Prot proteins (19 in 15 organisms):
- Arabidopsis thaliana (Mouse-ear cress): GA2 (Q9SAK2)
- Cucurbita maxima (Pumpkin) (Winter squash): Q39548
- Fusarium fujikuroi (Bakanae and foot rot disease fungus) (Gibberella fujikuroi): cps (Q9UVY5)
- Gibberella fujikuroi (strain CBS 195.34 / IMI 58289 / NRRL A-6831) (Bakanae and foot rot disease fungus) (Fusarium fujikuroi): CPS/KS (S0EA85)
- Isodon eriocalyx (Plectranthus eriocalyx): KS1 (A0A3G1QTS7)
- Isodon rubescens (Rabdosia rubescens): KSL5 (A0A1Z3GC64)
- Marrubium vulgare (White horehound): EKS (A0A075FBT3)
- Oryza sativa subsp. japonica (Rice): KS1 (Q0JA82), KSL2 (Q0JA81)
- Phaeosphaeria sp. (strain L487): O13284
- Physcomitrium patens (Spreading-leaved earth moss) (Physcomitrella patens): CPS/KS (A5A8G0)
- Ricinus communis (Castor bean): KS1 (B9T625), KSL2 (B9SIM2), KSL4 (B9SIM3)
- Salvia miltiorrhiza (Chinese sage): KS (A0A0U4CDK4)
- Stevia rebaudiana (Stevia) (Eupatorium rebaudianum): KS1-1 (Q9XEH9), KS22-1 (Q9XEI0)
- Vitex agnus-castus (Chaste tree): TPS4 (A0A2K9RFY0)
- Zea mays (Maize): TPS1 (Q84ZW8)
